# NDP-alpha-D-glucose:D-glucose 1-alpha-D-glucosyltransferase
KEGG reaction R10525

[Equation]
NDP-glucose + D-Glucose <=> alpha,alpha-Trehalose + NDP

[Compounds]
D-Glucose (C00031, C6H12O6)
NDP (C00454, C5H11O10P2R)
alpha,alpha-Trehalose (C01083, C12H22O11)
NDP-glucose (C15541, C11H21O15P2R)

[Substrate-product pairs]
NDP / NDP-glucose (RC00005)
D-Glucose / alpha,alpha-Trehalose (RC00049)

[Enzymes]
alpha,alpha-trehalose synthase (EC 2.4.1.245)

[Orthologs]
trehalose synthase (treT, K13057)

[Cross-references]
RHEA: 47419
